AWAT2: pathway-derived functional interactions
Reactome functional interaction network. Organism: Homo sapiens.

AWAT2 acts on [catalysis] RLBP1.